# phosphatidylglycerophosphatase C
KEGG ortholog K18697
Symbol: pgpC
EC: 3.1.3.27

[Reactions catalysed]
Phosphatidylglycerophosphate + H2O <=> Phosphatidylglycerol + Orthophosphate (R02029)

[Pathways]
Glycerophospholipid metabolism (map00564)

[Functional classification]
Enzymes > 3. Hydrolases > 3.1  Acting on ester bonds > 3.1.3  Phosphoric-monoester hydrolases > 3.1.3.27  phosphatidylglycerophosphatase

[Genes in model organisms]
Escherichia coli K-12 MG1655: pgpC
Pseudomonas aeruginosa PAO1: PA5547

[Cross-references]
COG: COG0560
GO: 0008962

[References]
Lu YH et al. Three phosphatidylglycerol-phosphate phosphatases in the inner membrane of Escherichia coli. J Biol Chem 286:5506-18 (2011) doi:10.1074/jbc.M110.199265
